Relations of Homo sapiens MIR215 in Comparative Toxicogenomics Database, through Pathway Commons

MIR215 is affected by (-)-citrinin [PMID 30428381]; Arsenic Trioxide [PMID 22072212]; arsenite(3-) [PMID 22728250]; chromium(6+) [PMID 35101437]; crocidolite asbestos [PMID 32311379]; decabromodiphenyl ether [PMID 34166751]; formaldehyde [PMID 21147603]; ochratoxin A [PMID 30428381]; rifampicin [PMID 24552687]; sodium arsenite [PMID 34032870].